iETEC_1333: Alternate Carbon source
Organism: Escherichia coli ETEC H10407
3 reactions and 5 genes.

1. D Galactosamine transport via PEPPyr  periplasm
   D Galactosamine [periplasm] + Phosphoenolpyruvate [cytosol] -> D Galactosamine 6 phosphate [cytosol] + Pyruvate [cytosol]
   Genes: agaF and ETEC_3405 and ETEC_3406 and ETEC_3407
   MetaNetX MNXR99932

2. N Acetyl D Galactosamine 6 phosphate isomerase, EC 5.3.1.-
   D Galactosamine 6 phosphate + H2O -> Ammonium + D-Tagatose 6-phosphate  (cytosol)
   Genes: ETEC_3408
   Rhea 47683, 47681; KEGG R08365; MetaNetX MNXR99931

3. D Galactosamine 6 phosphate isomerase
   N Acetyl D galactosamine 6 phosphate + H2O -> D Galactosamine 6 phosphate + Ammonium  (cytosol)
   Genes: ETEC_3408
   MetaNetX MNXR95236